TBC1D8 (TBC1 domain family, member 8 (with GRAM domain))
Signalling relations curated in SPIKE. Organism: Homo sapiens.

Interacts with: CTNNB1 (IP) [PMID 16306047]; TMED10 (IP) [PMID 16641999]; ATP6V0A4 (IP) [PMID 9223340]; MTCH1 [PMID 12377771]; JUP (IP) [PMID 16306047]